One lipid class (a kind of Monoalkylglycero-3-phosphoinositol), from SwissLipids.
SMILES: OC1C(O)C(O)C(OP([O-])(=O)OCC(O)(COC=C[*]))C(O)C1O

The entry described above is 1-O-(alk-1-enyl)-glycero-3-phosphoinositol.